RHEA:54908: (2E,4E)-hexadienoyl-CoA + NADPH + H(+) = (4E)-hexenoyl-CoA + NADP(+)

Left side:
- (2E,4E)-hexadienoyl-CoA [trans,trans-2,4-hexadienoyl-CoA(4−)]: CHEBI:84788; formula C27H38N7O17P3S, charge -4; SMILES C/C=C/C=C/C(=O)SCCNC(=O)CCNC(=O)[C@H](O)C(C)(C)COP(=O)([O-])OP(=O)([O-])OC[C@H]1O[C@@H](n2cnc3c(N)ncnc32)[C@H](O)[C@@H]1OP(=O)([O-])[O-]
- NADPH [NADPH(4−)]: CHEBI:57783; formula C21H26N7O17P3, charge -4; SMILES NC(=O)C1=CN([C@@H]2O[C@H](COP(=O)([O-])OP(=O)([O-])OC[C@H]3O[C@@H](n4cnc5c(N)ncnc54)[C@H](OP(=O)([O-])[O-])[C@@H]3O)[C@@H](O)[C@H]2O)C=CC1
- H(+) [hydron]: CHEBI:15378; formula H, charge 1; SMILES [H+]
Right side:
- (4E)-hexenoyl-CoA [(E)-hex-4-enoyl-CoA(4−)]: CHEBI:138404; formula C27H40N7O17P3S, charge -4; SMILES C/C=C/CCC(=O)SCCNC(=O)CCNC(=O)[C@H](O)C(C)(C)COP(=O)([O-])OP(=O)([O-])OC[C@H]1O[C@@H](n2cnc3c(N)ncnc32)[C@H](O)[C@@H]1OP(=O)([O-])[O-]
- NADP(+) [NADP(3−)]: CHEBI:58349; formula C21H25N7O17P3, charge -3; SMILES NC(=O)c1ccc[n+]([C@@H]2O[C@H](COP(=O)([O-])OP(=O)([O-])OC[C@H]3O[C@@H](n4cnc5c(N)ncnc54)[C@H](OP(=O)([O-])[O-])[C@@H]3O)[C@@H](O)[C@H]2O)c1
Reaction SMILES (left to right): C/C=C/C=C/C(=O)SCCNC(=O)CCNC(=O)[C@H](O)C(C)(C)COP(=O)([O-])OP(=O)([O-])OC[C@H]1O[C@@H](N2C=NC3=C2N=CN=C3N)[C@H](O)[C@@H]1OP(=O)([O-])[O-].NC(=O)C1=CN([C@@H]2O[C@H](COP(=O)([O-])OP(=O)([O-])OC[C@H]3O[C@@H](N4C=NC5=C4N=CN=C5N)[C@H](OP(=O)([O-])[O-])[C@@H]3O)[C@@H](O)[C@H]2O)C=CC1.[H+]>>C/C=C/CCC(=O)SCCNC(=O)CCNC(=O)[C@H](O)C(C)(C)COP(=O)([O-])OP(=O)([O-])OC[C@H]1O[C@@H](N2C=NC3=C2N=CN=C3N)[C@H](O)[C@@H]1OP(=O)([O-])[O-].NC(=O)C1=CC=C[N+]([C@@H]2O[C@H](COP(=O)([O-])OP(=O)([O-])OC[C@H]3O[C@@H](N4C=NC5=C4N=CN=C5N)[C@H](OP(=O)([O-])[O-])[C@@H]3O)[C@@H](O)[C@H]2O)=C1
Status: approved, chemically balanced.

Enzymes curated in Swiss-Prot (2 proteins, 2 organisms):
- Candida tropicalis (Yeast): ETR1, Enoyl-[acyl-carrier-protein] reductase 1, mitochondrial (Q8WZM3; physiological direction left-to-right; experimental; PMID:11509667)
- Saccharomyces cerevisiae (strain ATCC 204508 / S288c) (Baker's yeast): ETR1, Enoyl-[acyl-carrier-protein] reductase, mitochondrial (P38071; physiological direction left-to-right; experimental; PMID:11509667)

Literature: PMID:11509667
